 (BioModels BIOMD0000001086): genome-scale metabolic model of an unnamed organism

The model has 604 reactions, 504 metabolites and 415 genes. Metabolites by compartment: cytosol 428, extracellular space 76.

Subsystems (reactions, genes):
- Reactions with no subsystem: 444, 318
- Transport reactions: 80, 97
- Exchange and demand reactions: 80, 0

Biomass reaction Biomass reaction: 0.0146091 DATP + 0.0150434 DTTP + 0.0110665 DCTP + 0.0097169 DGTP + 63.0916 ATP + 0.0660151 GTP + 0.088158 UTP + 0.0635423 CTP + 0.0438233 L-Histidine + 0.192398 L-Threonine + 0.181924 L-Aspartate + 0.0814347 L-Phenylalanine + 0.0662417 L-Tyrosine + 0.179747 L-Lysine + 0.0139309 L-Tryptophan + 0.130565 L-Asparagine + 0.438036 Glycine + 0.437543 L-Alanine + 0.12333 L-Proline + 0.0599789 L-Methionine + 0.0599789 L-Isoleucine + 0.233238 L-Leucine + 0.233238 L-Valine + 0.200427 L-Serine + 0.200427 L-Arginine + 0.217654 L-Glutamate + 0.0884497 L-Glutamine + 0.0134633 L-Cysteine + 59.7528 H2O + 0.000230584 Cardiolipin + 0.000191971 Phosphatidylglycerol + 0.000248642 galglc_dag + 4.01223e-05 glc_dag + 0.169658 Peptidoglycan + 0.00017373 lipoteichoic acid + 0.07562 teichoic acid single unit + 0.00933222 Nicotinamide adenine dinucleotide + 0.00834951 Nicotinamide adenine dinucleotide phosphate + 0.015476 S-Adenosyl-L-methionine + 0.00788967 Flavin adenine dinucleotide oxidized + 0.025219 Pyridoxal 5'-phosphate + 0.00809666 Coenzyme A + 0.0139414 5,6,7,8-Tetrahydrofolate + 0.0134842 5-Methyltetrahydrofolate + 0.0131131 10-Formyltetrahydrofolate + 0.0146388 Thiamine diphosphate + 0.0136065 FMN => 0.359705 Diphosphate + 63 ADP + 63 Phosphate + 63 H+